MNXR203439: N-acetylneuraminate 9-O-acetyltransferase

Reaction: CMP-N-acetyl-beta-neuraminate (MNXM1103953) + acetyl-CoA (MNXM1104266) = CMP-N-acetyl-9-O-acetyl-beta-neuraminate (MNXM1410704) + CoA (MNXM727276)
Mass and charge balanced.
Compounds:
- CMP-N-acetyl-beta-neuraminate (MNXM1103953; chebi:57812), C20H29N4O16P, charge -2, SMILES CC(=O)N[C@H]1[C@H]([C@H](O)[C@H](O)CO)O[C@](OP(=O)([O-])OC[C@H]2O[C@@H](N3C=CC(N)=NC3=O)[C@H](O)[C@@H]2O)(C(=O)[O-])C[C@@H]1O
- acetyl-CoA (MNXM1104266; chebi:57288), C23H34N7O17P3S, charge -4, SMILES CC(=O)SCCNC(=O)CCNC(=O)[C@H](O)C(C)(C)COP(=O)([O-])OP(=O)([O-])OC[C@H]1O[C@@H](N2C=NC3=C2N=CN=C3N)[C@H](O)[C@@H]1OP(=O)([O-])[O-]
- CMP-N-acetyl-9-O-acetyl-beta-neuraminate (MNXM1410704; chebi:229947), C22H31N4O17P, charge -2, SMILES CC(=O)N[C@H]1[C@H]([C@H](O)[C@H](O)COC(C)=O)O[C@](OP(=O)([O-])OC[C@H]2O[C@@H](N3C=CC(N)=NC3=O)[C@H](O)[C@@H]2O)(C(=O)[O-])C[C@@H]1O
- CoA (MNXM727276; chebi:57287), C21H32N7O16P3S, charge -4, SMILES CC(C)(COP(=O)([O-])OP(=O)([O-])OC[C@H]1O[C@@H](N2C=NC3=C2N=CN=C3N)[C@H](O)[C@@H]1OP(=O)([O-])[O-])[C@@H](O)C(=O)NCCC(=O)NCCS
EC numbers: 2.3.1.45 (N-acetylneuraminate 9-O-acetyltransferase)

The same reaction in each source database:
- Rhea 81827: CMP-N-acetyl-beta-neuraminate + acetyl-CoA = CMP-N-acetyl-9-O-acetyl-beta-neuraminate + CoA
